Kava Drug Metabolism (SMP0130729)

Organism: Homo sapiens
Category: Metabolite Pathway / Metabolic

Description:
Kava is a drug that is not metabolized by the human body as determined by current research and biotransformer analysis. Kava passes through the liver and is then excreted from the body mainly through the kidney.

Proteins:
Solute carrier organic anion transporter family member 1B1 (SLCO1B1, Q9Y6L6)

Compounds and other labels in the diagram:
Liver

References:
PMID 29126136, PMID 10358072, PMID 10601278, PMID 10644574